ACP5 (acid phosphatase 5, tartrate resistant)
Signalling relations curated in SPIKE. Organism: Homo sapiens.

Interacts with: SLC35F6 (Y2H) [PMID 16169070]; MAPK9 (IP) [PMID 16169070]; RPA2 (IP) [PMID 16169070]; ZBTB16 (IP) [PMID 16169070]; HNF4A [PMID 12101254]; EGR2 (IP) [PMID 16169070]; TNFSF10 (IP) [PMID 16169070]; SNRNP40 (IP) [PMID 16169070]; PDCD5 (IP) [PMID 16169070]